Benzoyl-CoA (cpd00401) in ModelSEED biochemistry

formula C28H36N7O17P3S, charge -4, mass 868.0; SMILES CC(C)(COP(=O)([O-])OP(=O)([O-])OC[C@H]1O[C@@H](n2cnc3c(N)ncnc32)[C@H](O)[C@@H]1OP(=O)([O-])[O-])[C@@H](O)C(=O)NCCC(=O)NCCSC(=O)c1ccccc1; InChIKey VEVJTUNLALKRNO-TYHXJLICSA-J

Synonyms: 3'-phosphonatoadenosine 5'-(3-{(3R)-4-[(3-{[2-(benzoylsulfanyl)ethyl]amino}-3-oxopropyl)amino]-3-hydroxy-2,2-dimethyl-4-oxobutyl} diphosphate); S-benzoate coenzyme A; S-Benzoate coenzyme A; benzoyl-S-CoA; benzoyl-CoA tetraanion; benzoyl-coenzyme A(4-)

KEGG C00512; MetaCyc BENZOYLCOA; ChEBI 57369; BiGG benzcoa

Formed in:
- ATP + CoA + Benzoate <=> PPi + AMP + Benzoyl-CoA (rxn01035, EC 6.2.1.25)
- NAD + CoA + Benzoylformate <=> NADH + CO2 + Benzoyl-CoA (rxn01772, EC 1.2.1.58)
- CoA + Benzoyl acetyl-CoA <=> Acetyl-CoA + Benzoyl-CoA (rxn03796, EC 2.3.1.-, 2.3.1.16)
- 3 H+ + Anthranilyl-CoA <=> NH3 + Benzoyl-CoA (rxn03865, EC 1.4.-.-)
- CoA + Benzoylsuccinyl-CoA <=> Succinyl-CoA + Benzoyl-CoA (rxn03867, EC 2.3.1.-, 2.3.1.M17)
- 4-Hydroxybenzoyl-CoA + A <=> H2O + Benzoyl-CoA + AH2 (rxn06896, EC 1.3.99.20)
- 4-Hydroxybenzoyl-CoA + AH2 <=> H2O + Benzoyl-CoA + A (rxn11651, EC 1.3.7.9)
- CoA + Lobelanine => (E)-Cinnamate + Benzoyl-CoA + Piperideine (rxn12073)
- 2 ADP + 2 Phosphate + Cyclohexa-1,5-dienecarbonyl-CoA + Oxidized-ferredoxins <=> 2 H2O + 2 ATP + Benzoyl-CoA + Reduced-ferredoxins (rxn17231, EC 1.3.7.8)
- CoA + H+ + Benzoylformate + Acceptor <=> CO2 + Benzoyl-CoA + Donor-H2 (rxn20534, EC 1.2.-.-)
- 2 H+ + 4-Hydroxybenzoyl-CoA + Reducedferredoxin <=> H2O + Benzoyl-CoA + Oxidizedferredoxin (rxn39495)
- 2 ADP + 2 Phosphate + Cyclohexa-1,5-dienecarbonyl-CoA + 2 Oxidized-ferredoxins <=> 2 H2O + 2 ATP + Benzoyl-CoA + 2 Reduced-ferredoxins (rxn43023, EC 1.3.7.8)
- 2 ADP + 2 Phosphate + Cyclohexa-1,5-dienecarbonyl-CoA + oxidized 2[4Fe-4S]-[ferredoxin] <=> 2 H2O + 2 ATP + Benzoyl-CoA + reduced 2[4Fe-4S]-[ferredoxin] (rxn49932)
- H+ + isophthalyl-CoA <=> CO2 + Benzoyl-CoA (rxn55099)
- CoA + 5'-Benzoylphosphoadenosine <=> AMP + H+ + Benzoyl-CoA (rxn56789)
- Cyclohexa-1,5-dienecarbonyl-CoA + ETF-Oxidized <=> Benzoyl-CoA + ETF-Reduced (rxn58333)
Consumed in:
- Ornithine + 2 Benzoyl-CoA <=> 2 CoA + 2 H+ + L-Ornithuric acid (rxn00464, EC 2.3.1.127)
- 3 H+ + 3 Malonyl-CoA + Benzoyl-CoA => 4 CoA + 3 CO2 + 2,4,6-Trihydroxybenzophenone (rxn01770, EC 2.3.1.151, 2.3.1.220)
- NADPH + O2 + H+ + Benzoyl-CoA => H2O + NADP + 3-Hydroxybenzoyl-CoA (rxn01771, EC 1.14.13.58)
- Glycine + Benzoyl-CoA <=> CoA + H+ + Hippurate (rxn01773, EC 2.3.1.71)
- Anthranilate + Benzoyl-CoA <=> CoA + N-Benzoylanthranilate (rxn01774, EC 2.3.1.144)
- Benzoyl-CoA + 10-Deacetyl-2-debenzoylbaccatin III <=> CoA + 10-Deacetylbaccatin III (rxn04183, EC 2.3.1.166)
- 2 H2O + 2 ATP + Benzoyl-CoA + AH2 <=> 2 ADP + 2 Phosphate + Cyclohexa-1,5-dienecarbonyl-CoA + A (rxn06167, EC 1.3.7.8)
- Benzoyl-CoA + 3'-N-Debenzoyltaxol <=> CoA + H+ + Paclitaxel (rxn12020, EC 2.3.1.-)
- Benzoyl-CoA + Methyl ecgonine <=> CoA + Cocaine (rxn15736, EC 2.3.1.-)
- Benzoyl-CoA + Phenylcarbinol <=> CoA + Benzyl benzoate (rxn16369, EC 2.3.1.196)
- NADPH + O2 + H+ + Benzoyl-CoA => H2O + NADP + 2,3-Dihydro-2,3-dihydroxybenzoyl-CoA (rxn16399, EC 1.14.12.21, 1.14.13.208)
- 3 H+ + 3 Malonyl-CoA + Benzoyl-CoA => 4 CoA + 4 CO2 + 3,5-Dihydroxybiphenyl (rxn16463, EC 2.3.1.177)
- H2O + Benzoyl-CoA + Oxidized-ferredoxins <=> 2 H+ + 4-Hydroxybenzoyl-CoA + Reduced-ferredoxins (rxn20482, EC 1.3.7.9)
- Benzoyl-CoA + 2-phenylethanol <=> CoA + 2-phenylethyl benzoate (rxn21590)
- Benzoyl-CoA + 4-hydroxybutylglucosinolate <=> CoA + 4-benzoyloxybutylglucosinolate (rxn21837)
- Benzoyl-CoA + 2-hydroxy-3-butenylglucosinolate <=> CoA + 2-benzoyloxy-3-butenylglucosinolate (rxn21838)
- H2O + Benzoyl-CoA => CoA + H+ + Benzoate (rxn23759)
- NADPH + O2 + H+ + Benzoyl-CoA => H2O + NADP + 2-hydroxybenzoyl-CoA (rxn23762)
- Benzoyl-CoA + 3-hydroxypropyl-glucosinolate <=> CoA + 3-benzoyloxypropyl-glucosinolate (rxn23787)
- Benzoyl-CoA => CoA + Benzoate (rxn30800)
- Benzoyl-CoA => 2-hydroxybenzoyl-CoA (rxn30802)
- 2 H2O + 2 ATP + Benzoyl-CoA + AH2 <=> 2 Phosphate + Cyclohexa-1,5-dienecarbonyl-CoA + A (rxn31432)
- 2 H2O + 2 ATP + Benzoyl-CoA + Reducedferredoxin <=> 2 ADP + 2 Phosphate + Cyclohexa-1,5-dienecarbonyl-CoA + Oxidizedferredoxin (rxn39342)
- Benzoyl-CoA + n-Butanol <=> CoA + butyl benzoate (rxn42200, EC 2.3.1.84)
- H2O + Benzoyl-CoA + Oxidized-2-4Fe-4S-Ferredoxins <=> 2 H+ + 4-Hydroxybenzoyl-CoA + Reduced-2-4Fe-4S-Ferredoxins (rxn42441, EC 1.3.7.9)
- Benzoyl-CoA + Optal <=> CoA + propyl benzoate (rxn43119)
- Benzoyl-CoA + pyrrothine => CoA + benzoyl-pyrrothine (rxn43523)
- Benzoyl-CoA + 6-amino-4H-[1,2]dithiolo[4,3-b]pyrrol-5-one => CoA + benzoyl-holothin (rxn47091)
- H2O + Benzoyl-CoA + oxidized 2[4Fe-4S]-[ferredoxin] <=> 2 H+ + 4-Hydroxybenzoyl-CoA + reduced 2[4Fe-4S]-[ferredoxin] (rxn49895)
- Ethanol + Benzoyl-CoA <=> CoA + ethyl benzoate (rxn55734)
- Benzoyl-CoA + 3-Hydroxybenzyl alcohol <=> CoA + 3-hydroxy-benzyl benzoate (rxn55751)
- Benzoyl-CoA + Geraniol <=> CoA + (2E)-geranyl benzoate (rxn55752)
- Benzoyl-CoA + 3-Hexenol <=> CoA + (3Z)-hex-3-en-1-yl benzoate (rxn55753)
- Benzoyl-CoA + 1-Octanol <=> CoA + octyl benzoate (rxn55754)
- Ethanol + Benzoyl-CoA <=> CoA + benzylacetate (rxn55794)
- Benzoyl-CoA + 2-hexanol <=> CoA + hexan-2-yl benzoate (rxn55802)
- Benzoyl-CoA + hexan-3-ol <=> CoA + hexan-3-yl benzoate (rxn55803)
- O2 + Benzoyl-CoA + Reduced flavin <=> H2O + H+ + Flavin + 2-hydroxybenzoyl-CoA (rxn57173)
- NAD + 7 H+ + 2 Benzoyl-CoA + Menaquinones + 8 Reduced-ferredoxins <=> NADH + 2 Cyclohexa-1,5-dienecarbonyl-CoA + Menaquinols + 8 Oxidized-ferredoxins (rxn59960)